Relations of Homo sapiens AZIN2 in HumanCyc, through Pathway Commons
These relations were computed from reaction records, so a cited paper may support only one of the underlying steps.

AZIN2 catalyses a step that follows the step catalysed by ADPRH [PMID 14738999]; ASL [PMID 2263616, 6784763, 9256435, 14738999]; SLC3A2 [PMID 14738999]; SLC7A5 [PMID 14738999]; SLC7A6 [PMID 14738999].